MNXR114849: phosphatidylethanolamine:KDO2-lipid-A ethanolaminephosphotransferase

Reaction: phosphatidylethanolamine (MNXM115) + 6 H(+) (MNXM1) + alpha-Kdo-(2->4)-alpha-Kdo-(2->6)-lipid A (E. coli) (MNXM730505) = KDO2-lipid A 4'-(2-aminoethyl diphosphate) (MNXM168050) + Diacylglycerol (MNXM738569)
Mass and charge balanced.
Compounds:
- phosphatidylethanolamine (MNXM115; chebi:16038), C7H12NO8P*2, charge 0, SMILES [*]C(=O)OCC(COP(=O)(O)OCCN)OC([*])=O
- H(+) (MNXM1; mnx:PROTON), H, charge 1, SMILES [H+]
- alpha-Kdo-(2->4)-alpha-Kdo-(2->6)-lipid A (E. coli) (MNXM730505; chebi:58540), C110H196N2O39P2, charge -6, SMILES CCCCCCCCCCCCCC(=O)O[C@H](CCCCCCCCCCC)CC(=O)O[C@@H]1[C@@H](NC(=O)C[C@@H](CCCCCCCCCCC)OC(=O)CCCCCCCCCCC)[C@H](OC[C@H]2O[C@H](OP(=O)([O-])[O-])[C@H](NC(=O)C[C@H](O)CCCCCCCCCCC)[C@@H](OC(=O)C[C@H](O)CCCCCCCCCCC)[C@@H]2O)O[C@H](CO[C@]2(C(=O)[O-])C[C@@H](O[C@]3(C(=O)[O-])C[C@@H](O)[C@@H](O)[C@@H]([C@H](O)CO)O3)[C@@H](O)[C@@H]([C@H](O)CO)O2)[C@H]1OP(=O)([O-])[O-]
- KDO2-lipid A 4'-(2-aminoethyl diphosphate) (MNXM168050; keggC:C21462), C112H208N3O42P3, charge 0, SMILES CCCCCCCCCCCCCC(=O)O[C@H](CCCCCCCCCCC)CC(=O)O[C@@H]1[C@@H](NC(=O)C[C@@H](CCCCCCCCCCC)OC(=O)CCCCCCCCCCC)[C@H](OC[C@H]2O[C@H](OP(=O)(O)O)[C@H](NC(=O)C[C@H](O)CCCCCCCCCCC)[C@@H](OC(=O)C[C@H](O)CCCCCCCCCCC)[C@@H]2O)O[C@H](CO[C@]2(C(=O)O)C[C@@H](O[C@]3(C(=O)O)C[C@@H](O)[C@@H](O)[C@@H]([C@H](O)CO)O3)[C@@H](O)[C@@H]([C@H](O)CO)O2)[C@H]1OP(=O)(O)OP(=O)(O)OCCN
- Diacylglycerol (MNXM738569; keggC:C00165), C5H6O5*2, charge 0, SMILES [*]C(=O)OCC(CO)OC([*])=O
EC numbers: 2.7.8.43 (lipid A phosphoethanolamine transferase)

The same reaction in each source database:
- KEGG R11556 (phosphatidylethanolamine:KDO2-lipid-A ethanolaminephosphotransferase): Phosphatidylethanolamine + KDO2-lipid A <=> Diacylglycerol + KDO2-lipid A 4'-(2-aminoethyl diphosphate)
